# general L-amino acid transport system permease protein
KEGG ortholog K09970
Symbol: aapQ, bztB

Pathways
ABC transporters (map02010)

Functional classification
KEGG Orthology (KO) > Brite Hierarchies > Protein families: signaling and cellular processes > Transporters
Transporters > ABC transporters, prokaryotic type > Phosphate and amino acid transporters > General L-amino acid transporter

Genes in model organisms
Escherichia coli K-12 MG1655: yhdX

Cross-references
COG: COG4597
TC: 3.A.1.3.7 3.A.1.3.8 3.A.1.3.18 3.A.1.3.26

References
Walshaw DL et al. Distribution of a sub-class of bacterial ABC polar amino acid transporter and identification of an N-terminal region involved in solute specificity. FEBS Lett 414:397-401 (1997) PMID:9315727
Zheng S and Haselkorn R. A glutamate/glutamine/aspartate/asparagine transport operon in Rhodobacter capsulatus. Mol Microbiol 20:1001-11 (1996) PMID:8809753
Walshaw DL and Poole PS. The general L-amino acid permease of Rhizobium leguminosarum is an ABC uptake system that also influences efflux of solutes. Mol Microbiol 21:1239-52 (1996) PMID:8898392
